Isobergaptol
KEGG compound C18084

[Properties]
* Formula: C11H6O4
* Exact mass: 202.0266
* Mol weight: 202.1629

[Cross-references]
* PubChem: 96024301
* ChEBI: 81488
* NIKKAJI: J2.374.676J
